Pathway figure: Sesquiterpenoid biosynthetic pathway
Paper: Stage-specific transcriptomic analysis reveals insights into the development, reproduction and biological function of allergens in the European house dust mite Dermatophagoides pteronyssinus. José Cristian Vidal-Quist, et al. BMC Genomics. 2025;26(NA). PMC12105342, F6

Caption: Sesquiterpenoid biosynthetic pathway. Intermediate products in the early canonic mevalonate pathway (Panel A) and the downstream juvenile hormone (JH) branch of insects (Panel B) are depicted together with the names of the genes encoding enzymes for their conversion: AACT (acetoacetyl-CoA thiolase), HMGS (hydroxymethylglutaryl-CoA synthase), HMGR (hydroxymethylglutaryl-CoA reductase), MevK (mevalonate kinase), MevPK (phosphomevalonate kinase), MevPPD (diphosphomevalonate decarboxylase), IPPI (isopentenyl diphosphate isomerase), GPPS (geranyl diphosphate synthase), FPPS (farnesyl diphosphate synthase), JHAMT (juvenile hormone acid methyltransferase). Dermatophagoides pteronyssinus (Dp) gene orthologs are shown in blue in brackets
